# Methotrexate
KEGG drug group DG00681

Class:
Antineoplastic
DG01930  Dihydrofolate reductase inhibitor, antineoplastic
DG01978  Folic acid analog
DG01930  Dihydrofolate reductase inhibitor, antineoplastic
DG02018  Antimetabolite
DG01978  Folic acid analog
DG01930  Dihydrofolate reductase inhibitor, antineoplastic
Anti-inflammatory
DG01985  Disease modifying anti-rheumatic drugs (DMARDs)

Members:
D00142  Methotrexate (JP18/USP/INN)  <JP/US>
D02115  Methotrexate sodium  <US>

Comment:
ATC code: L01BA01 L04AX03
